Polysorbates
Equus caballus, Comparative Toxicogenomics Database, MeSH D011136

Interactions in context:
- Polysorbates inhibits the reaction [[MB protein modified form co-treated with Arachidonic Acid] results in increased metabolism of Oxygen] (PMID 2498331)
- Polysorbates inhibits the reaction [MB protein modified form results in increased oxidation of Arachidonic Acid] (PMID 2498331)
